A glycan

[Properties]
* Mass: 1420.3 (Asn)
* Composition: (GlcNAc)3 (Man)5 (Asn)1

Name of this glycan: (GlcNAc)3 (Man)5 (Asn)1
KEGG glycan G05238

[Cross-references]
* CCSD
* GlyTouCan: G36881GV
* JCGGDB: JCGG-STR024862
